Regulator: STOML2 (stomatin like 2)
Species: Homo sapiens
Database: CollecTRI2
Regulator class: other regulator or complex
Content: signed links from curated resources and from text mining of abstracts (ExTRI2); counts in brackets are statements of an increase or a decrease

Activated targets (3):
- MFN2 (mitofusin 2): SIGNOR (2 up, 0 down); PMID 20359165
- OPA1 (OPA1 mitochondrial dynamin like GTPase): SIGNOR (2 up, 0 down); PMID 20359165
- PPARGC1A (PPARG coactivator 1 alpha): SIGNOR (2 up, 0 down); PMID 21746876
